One subsystem of iJN678, a genome-scale metabolic model of Synechocystis sp. PCC 6803: 4 reactions.

Boundary reactions, cytosol, both ways: Cyanophycin (multi-Larginyl-poli [L--aspartic acid]) polimer (n); Growing PHB granule; N1-(alpha-D-ribosyl)-5,6-dimethylbenzimidazole; DNA.

Subsystem: Intracellular source/sink